ush2a (ZFIN:ZDB-GENE-060503-794)
GO-CAM causal activity model. Organism: Danio rerio.

Annotated activities:
- ush2a acts causally upstream of or within eye photoreceptor cell development [PMID 20440071]
- ush2a acts causally upstream of or within sensory perception of light stimulus [PMID 30242501]
- ush2a acts causally upstream of or within response to auditory stimulus [PMID 30242501]